MNXR106030: Major Facilitator(MFS)

Reaction: all-trans-retinoate [side 1] + (S)-lactate [side 2] = all-trans-retinoate [side 2] + (S)-lactate [side 1]
Mass and charge balanced. Transport between compartments.
Compounds:
- all-trans-retinoate (MNXM1364381; chebi:35291), C20H27O2, charge -1, SMILES CC1=C(/C=C/C(C)=C/C=C/C(C)=C/C(=O)[O-])C(C)(C)CCC1
- (S)-lactate (MNXM1371363; chebi:16651), C3H5O3, charge -1, SMILES C[C@H](O)C(=O)[O-]
EC numbers: 2.A.1.13.1

The same reaction in each source database:
- BiGG r2128 (Major Facilitator(MFS)): L-Lactate [cytosol] + Retinoate [extracellular] = L-Lactate [extracellular] + Retinoate [cytosol]
- VMH r2128: all-trans-retinoate [cytosol] + L-lactate [extracellular] => all-trans-retinoate [extracellular] + L-lactate [cytosol]
